Text mining of the figure suggests these Homo sapiens genes: EIF2AK3, ATF4, HSPA5, GDF10, ERN1, DDIT3, XBP1P1, MAP1LC3B, MAPK8, MAPK9, MAPK10, BBC3, BCL2, MCL1, LRP8, PMAIP1

Caption: Schematic pathway highlighting major events in mevalonate cascade inhibition-induced cell death in hATF: HMG-CoA inhibition with simvastatin concomitantly induces apoptosis, autophagy and UPR/ER stress in hATF. Apoptosis initiation is driven by disruption of balance between pro and antiapoptotic Bcl-2 proteins. HMG-CoA inhibition also promotes UPR/ER stress as indicated by an increase in BIP/GRP78, and the activation of ATF4 and PERK, which in turn activate CHOP to support apoptosis. IREα1 is also activated, which leads to JNK phosphorylation (P-JNK) that contributes to loss of Bcl-2, further promoting apoptosis. IREα1 activation also triggers XBP1 splicing (but direct effects on apoptosis are not clear, as denoted by ‘?'). Inhibiting HMG-CoA also leads to leak of cathepsin (CATH)-B and CATH-L from lysosomes to augment apoptosis. HMG-CoA inhibition also induces autophagy flux (LC3-II accumulation), which has a suppressive role, negatively regulating apoptosis (cell viability, caspase-7 and -9) and UPR (BIP/GRP78, IREα1), albeit the autophagy response is not sufficient to ultimately prevent cell death
Paper: Apoptosis, autophagy and ER stress in mevalonate cascade inhibition-induced cell death of human atrial fibroblasts. S Ghavami, et al. Cell Death Dis. 2012 Jun;3(6):e330. PMC3388233, F8
Pathway figure: Schematic pathway highlighting major events in mevalonate cascade inhibition-induced cell death in hATF: HMG-CoA inhibition with simvastatin concomitantly induces apoptosis, autophagy and UPR/ER stress in hATF
